DNA repair map: NER
Atlas of Cancer Signalling Network. Organism: Homo sapiens.

NER pathway removes UV-induced damages (mostly thymine dimers and 6-4-photoproducts) (PMID:22743272, PMID:22822215, PMID:22492724) as well as other kind of DNA damages, which produse bulky distortions in the shape of DNA double helix. During the pathway a short single-stranded DNA fragment (containing a damage) is digested and rebuilt using undamaged strand as a template. Recognition of these distortions leads to the removal of a short single-stranded DNA segment that includes the lesion, creating a single-strand gap in the DNA, which is subsequently filled in by DNA polymerase, which uses the undamaged strand as a template. NER can be divided into two sub-pathways (Global genomic NER and Transcription coupled NER) that differ only in their recognition of helix-distorting DNA damage, the subsequent steps in GG-NER and TC-NER are similar Transcription-dependent NER and damage by UV (PMID:20045328, PMID:14599741). If the damage is in the actively transcribed strand of a gene, the transcription-coupled NER is activated. PMID:20211143 PMID:22258607 PMID:22918414 PMID:22373527 PMID:23085398 PMID:22824526 ======== References ========

Reactions and influences:
1. DNA/transcription machine (Transcription machine (RNAPII):TC-NER_DNA_st1 gene) [Nucleus] => Transcription machine (RNAPII) [Nucleus] + TC-NER_DNA_st2 gene [Nucleus] (dissociation; catalysed by RBX1:CSA {active}:DDB1:CUL4 [Nucleus], CSB {active} [Nucleus])
2. TC-NER_DNA_st2 gene [Nucleus] => TC-NER_GG-NER_DNA_st3 gene [Nucleus] (catalysed by CDK7/CycH*/MNAT1/RPA1/RPA2/RPA3/TFB5*/TFIIH1*/TFIIH2*/TFIIH3*/TFIIH4*/TTDA*/XAB2/XPA/XPB*/XPD (TFIIH1:TFIIH2:TFIIH3:TFIIH4:CyclinH:XPD {active}:TFIIH5 {active}:MNAT1:CDK7:XPB {active}:XPA {phosphorylated at S196, active}:XAB2 {active}:RPA2 {phosphorylated}:RPA3:RPA1) [Nucleus]; modulated by FANCM [Nucleus], UBE2T {active} [Nucleus]; Link between Fanconi and NER; PMID 22615860)
3. TC-NER_GG-NER_DNA_st3 gene [Nucleus] => TC-NER_GG-NER_DNA_st4 gene [Nucleus] + Modified 24-32 nucleotides fragment [Nucleus] (catalysed by CDK7/CycH*/ERCC1/MNAT1/TFB5*/TFIIH1*/TFIIH2*/TFIIH3*/TFIIH4*/TTDA*/RPA1/RPA2/RPA3/XAB2/XPA/XPB*/XPD*/XPF*/XPG (TFIIH1:TFIIH2:TFIIH3:TFIIH4:CyclinH:XPD:TFIIH5:MNAT1:CDK7:XPB:XPF {active}:XPG {active}:ERCC1 {active}:RPA2 {phosphorylated}:RPA1:XPA {phosphorylated at S196, active}:XAB2 {active}:RPA3) [Nucleus])
4. TC-NER_GG-NER_DNA_st4 gene [Nucleus] + dNTPs [Nucleus] => TC-NER_GG-NER_DNA_st5 gene [Nucleus] (catalysed by CHTF18/PCNA/POLD*/POLE*/POLK/RFC/RPA1/RPA2/RPA3/XRCC1 (PCNA:RFC:POLE {active}:POLD {active}:CHTF18:POLK {active}:XRCC1 {phosphorylated}:RPA3:RPA1:RPA2 {phosphorylated}) [Nucleus])
5. TC-NER_GG-NER_DNA_st5 gene [Nucleus] => TC-NER_GG-NER_DNA_st6 gene [Nucleus] (catalysed by LIG1 [Nucleus], XRCC1 {phosphorylated}:LIG3 [Nucleus])
6. TC-NER_GG-NER_DNA_st6 gene [Nucleus] => Repaired_DNA gene [Nucleus] (several steps; reactionType:is.a)
7. Transcription machine (RNAPII) [Nucleus] => Transcription machine (RNAPII) {ubiquitinated} [Nucleus] (catalysed by NEDD4 [Nucleus]; PMID 17996703)
8. Transcription machine (RNAPII) [Nucleus] + TC-NER_DNA_st1 gene [Nucleus] => DNA/transcription machine (Transcription machine (RNAPII):TC-NER_DNA_st1 gene) [Nucleus] (association)
9. RPA2 [Nucleus] => RPA2 {phosphorylated} [Nucleus] (catalysed by ATM {phosphorylated at S1981, phosphorylated at S367, phosphorylated at S1893, active} [Nucleus], ATR {phosphorylated, active} [Nucleus]; PMID 16731533)
10. RPA1 [Nucleus] + RPA2 {phosphorylated} [Nucleus] + RPA3 [Nucleus] => RPA2 {phosphorylated}:RPA1:RPA3 [Nucleus] (association)
11. CDK7/CycH*/MNAT1/TFB5*/TFIIH1*/TFIIH2*/TFIIH3*/TFIIH4*/TTDA*/XPB*/XPD (TFIIH5:XPD:XPB:TFIIH1:TFIIH2:TFIIH3:TFIIH4:MNAT1:CDK7:CyclinH) [Nucleus] + RPA2 {phosphorylated}:RPA1:RPA3 [Nucleus] + XAB2:XPA {phosphorylated at S196} [Nucleus] => CDK7/CycH*/MNAT1/RPA1/RPA2/RPA3/TFB5*/TFIIH1*/TFIIH2*/TFIIH3*/TFIIH4*/TTDA*/XAB2/XPA/XPB*/XPD (TFIIH1:TFIIH2:TFIIH3:TFIIH4:CyclinH:XPD {active}:TFIIH5 {active}:MNAT1:CDK7:XPB {active}:XPA {phosphorylated at S196, active}:XAB2 {active}:RPA2 {phosphorylated}:RPA3:RPA1) [Nucleus] (association)
12. POLE [Nucleus] + POLD [Nucleus] + RFC [Nucleus] + PCNA [Nucleus] + CHTF18 [Nucleus] + POLK [Nucleus] + XRCC1 {phosphorylated} [Nucleus] + RPA2 {phosphorylated}:RPA1:RPA3 [Nucleus] => CHTF18/PCNA/POLD*/POLE*/POLK/RFC/RPA1/RPA2/RPA3/XRCC1 (PCNA:RFC:POLE {active}:POLD {active}:CHTF18:POLK {active}:XRCC1 {phosphorylated}:RPA3:RPA1:RPA2 {phosphorylated}) [Nucleus] (association)
13. GG-NER_DNA_st2 gene [Nucleus] => TC-NER_GG-NER_DNA_st3 gene [Nucleus] (catalysed by CDK7/CycH*/MNAT1/RPA1/RPA2/RPA3/TFB5*/TFIIH1*/TFIIH2*/TFIIH3*/TFIIH4*/TTDA*/XAB2/XPA/XPB*/XPD (TFIIH1:TFIIH2:TFIIH3:TFIIH4:CyclinH:XPD {active}:TFIIH5 {active}:MNAT1:CDK7:XPB {active}:XPA {phosphorylated at S196, active}:XAB2 {active}:RPA2 {phosphorylated}:RPA3:RPA1) [Nucleus]; modulated by PCNA:GADD45A [Nucleus])
14. CDK7/CycH*/MNAT1/RPA1/RPA2/RPA3/TFB5*/TFIIH1*/TFIIH2*/TFIIH3*/TFIIH4*/TTDA*/XAB2/XPA/XPB*/XPD (TFIIH1:TFIIH2:TFIIH3:TFIIH4:CyclinH:XPD {active}:TFIIH5 {active}:MNAT1:CDK7:XPB {active}:XPA {phosphorylated at S196, active}:XAB2 {active}:RPA2 {phosphorylated}:RPA3:RPA1) [Nucleus] + ERCC1 [Nucleus] + XPF [Nucleus] + XPG [Nucleus] => CDK7/CycH*/ERCC1/MNAT1/TFB5*/TFIIH1*/TFIIH2*/TFIIH3*/TFIIH4*/TTDA*/RPA1/RPA2/RPA3/XAB2/XPA/XPB*/XPD*/XPF*/XPG (TFIIH1:TFIIH2:TFIIH3:TFIIH4:CyclinH:XPD:TFIIH5:MNAT1:CDK7:XPB:XPF {active}:XPG {active}:ERCC1 {active}:RPA2 {phosphorylated}:RPA1:XPA {phosphorylated at S196, active}:XAB2 {active}:RPA3) [Nucleus] (association)
15. Mitochondria dysfunction [Nucleus] => ROS [Nucleus] (several steps)
16. Mitochondria dysfunction [Nucleus] => Lipid peroxides [Nucleus] (several steps)
17. Intact_DNA gene [Nucleus] => GG-NER_DNA_st1 gene [Nucleus] (catalysed by UV [Nucleus], Interstrand crosslinking agents [Nucleus], ROS [Nucleus], Lipid peroxides [Nucleus], Alkylating agents [Nucleus]; UV light causes bulky adducts damage in DNA that repared by NER pathway For activation of NER by UV Interstrand crosslinking agents induce NER ROS activate NER for repating intrastrand crosslink ROS activate NER for bulky adducts; PMID 22743272, 22822215, 22492724, 22373527, 21701511, 22581771, 18189366)
18. ROS [Nucleus] => Lipid peroxides [Nucleus] (several steps)
19. GG-NER_DNA_st1 gene [Nucleus] => GG-NER_DNA_st2 gene [Nucleus] (modulated by RBX1:DDB1:DDB2:CUL4 [Nucleus], PCNA:GADD45A [Nucleus], UBE2T {active} [Nucleus], FANCM [Nucleus]; catalysed by RAD23 {active}:CETN2:XPC {active} [Nucleus]; Requirement for functional DNA polymerase eta in genome-wide repair by NER of UV-induced DNA damage during S phase: Link between Fanconi and NER; PMID 20457011, 22615860)
20. GADD45A [Nucleus] + PCNA [Nucleus] => PCNA:GADD45A [Nucleus] (association; requires GG-NER_DNA_st1 gene [Nucleus]; GADD45 interacts with PCNA and activates NER-only Global(GG-NER):; PMID 19652693, 10779360)
21. Phagocytes [Nucleus] => ROS [Nucleus] (several steps)
22. Intact_DNA gene [Nucleus] => TC-NER_DNA_st1 gene [Nucleus] (catalysed by UV [Nucleus], Interstrand crosslinking agents [Nucleus], Alkylating agents [Nucleus]; UV light causes bulky adducts damage in DNA that repared by NER pathway NER:22373527 Transcription-dependent NER and damage by UV Interstrand crosslinking agents induce NER; PMID 22743272, 22822215, 22492724, 20045328, 14599741, 21701511)
23. Toxic compounds [Nucleus] => ROS [Nucleus] (several steps)
24. Toxic compounds [Nucleus] => Lipid peroxides [Nucleus] (several steps)
25. Intact_DNA gene [Nucleus] => Bbulky_adducts gene [Nucleus]
26. Intact_DNA gene [Nucleus] => Pyrimidine_dimer gene [Nucleus]
27. Intact_DNA gene [Nucleus] => 6-4_phosphoproducts gene [Nucleus]
28. Bbulky_adducts gene [Nucleus] => GG-NER_DNA_st1 gene [Nucleus] (several steps; reactionType:is.a)
29. Bbulky_adducts gene [Nucleus] => TC-NER_DNA_st1 gene [Nucleus] (several steps)
30. Pyrimidine_dimer gene [Nucleus] => GG-NER_DNA_st1 gene [Nucleus] (several steps; reactionType:is.a)
31. Pyrimidine_dimer gene [Nucleus] => TC-NER_DNA_st1 gene [Nucleus] (several steps)
32. 6-4_phosphoproducts gene [Nucleus] => GG-NER_DNA_st1 gene [Nucleus] (several steps; reactionType:is.a)
33. 6-4_phosphoproducts gene [Nucleus] => TC-NER_DNA_st1 gene [Nucleus] (several steps)
34. XPB [Nucleus] + XPD [Nucleus] + TFIIH5 [Nucleus] + TFIIH1 [Nucleus] + TFIIH2 [Nucleus] + TFIIH3 [Nucleus] + TFIIH4 [Nucleus] + CDK7/CycH*/MNAT1 (CDK7:MNAT1:CyclinH) [Nucleus] => CDK7/CycH*/MNAT1/TFB5*/TFIIH1*/TFIIH2*/TFIIH3*/TFIIH4*/TTDA*/XPB*/XPD (TFIIH5:XPD:XPB:TFIIH1:TFIIH2:TFIIH3:TFIIH4:MNAT1:CDK7:CyclinH) [Nucleus] (association)
35. XPC [Nucleus] + CETN2 [Nucleus] + RAD23 [Nucleus] => RAD23 {active}:CETN2:XPC {active} [Nucleus] (association)
36. XPC gene [Nucleus] => XPC mRNA [Nucleus] (transcription; BRCA1 upregulates transcription of XPC in p53 independed manner: p53 enhances transcription of XPC: p53 regulated global genomic NER at the level of DNA damage recognition involving GADD45, XPC, DDB2:; PMID 10367887, 10962562, 19004803, 12496474, 9892649, 10779360, 12771027, 9346961)
37. XPC mRNA [Nucleus] => XPC [Nucleus] (translation)
38. CUL4 [Nucleus] => CUL4 {ubiquitinated} [Nucleus] (catalysed by NEDD8 [Nucleus]; PMID 9694792, 18805092, 19250909)
39. CUL4 {ubiquitinated} [Nucleus] => (degraded)
40. RBX1 [Nucleus] + CUL4 [Nucleus] + DDB1 [Nucleus] + CSA [Nucleus] => RBX1:CSA {active}:DDB1:CUL4 [Nucleus] (association)
41. DDB2 [Nucleus] + RBX1 [Nucleus] + CUL4 [Nucleus] + DDB1 [Nucleus] => RBX1:DDB1:DDB2:CUL4 [Nucleus] (association)
42. DDB2 gene [Nucleus] => DDB2 mRNA [Nucleus] (transcription; BRCA1 enhances transcription of DDB2 in p53 independent manner p53 enhances transcription of DDB2: p53 regulated global genomic NER at the level of DNA damage recognition involving GADD45, XPC, DDB2:; PMID 19004803, 12496474, 12170778, 9892649, 10779360, 12771027, 9346961)
43. DDB2 mRNA [Nucleus] => DDB2 [Nucleus] (translation)
44. XPA [Nucleus] => XPA {phosphorylated at S196} [Nucleus] (catalysed by ATR {phosphorylated, active} [Nucleus]; ATR phosphorylates XPA and activates NER during S-phase in response to damaged DNA, but not during other cc phases:; PMID 16540648, 19004803)
45. XPA {phosphorylated at S196} [Nucleus] + XAB2 [Nucleus] => XAB2:XPA {phosphorylated at S196} [Nucleus] (association)
46. GADD45 gene [Nucleus] => GADD45 mRNA [Nucleus] (transcription; BRCA1 up-regulates transcription of GADD45 in p53 independed manner: p53 enhances transcription of GADD45: p53 regulated global genomic NER at the level of DNA damage recognition involving GADD45, XPC, DDB2:; PMID 10367887, 10962562, 19004803, 12496474, 9892649, 10779360, 12771027, 9346961)
47. GADD45 mRNA [Nucleus] => GADD45A [Nucleus] (translation)
48. UBE2T {active} [Nucleus] => UBE2T {ubiquitinated at k91} [Nucleus] (catalysed by UBE2T {active} [Nucleus]; modulated by FANCL [Nucleus]; FANCL induces UBE2T auto-ubiquitination on Lys91 by this inactivating UBE2T. This is a negative loop:; PMID 19264559, 16916645)
49. UBE2T {ubiquitinated at k91} [Nucleus] => (degraded)
50. XRCC1 [Nucleus] => XRCC1 {phosphorylated} [Nucleus] (catalysed by CHEK2 {phosphorylated, active} [Nucleus], CK2 {phosphorylated} [Nucleus]; PMID 18971944)
51. LIG3 [Nucleus] + XRCC1 {phosphorylated} [Nucleus] => XRCC1 {phosphorylated}:LIG3 [Nucleus] (association)

Genes: GTF2H5, ERCC2, ERCC3, GTF2H1, GTF2H2, GTF2H3, GTF2H4, MNAT1, CDK7, CCNH, RAD23A, RAD23B, CETN2, PCNA, RFC1, RFC2, RFC3, RFC4, RFC5, POLE, POLE2, POLE3, POLE4, POLD1, POLD2, POLD3, POLD4, RBX1, DDB1, DDB2, ERCC8, RPA2, XAB2, XPA, GADD45A, RPA3, RPA1, ERCC4, ERCC5, ERCC1, CUL4A, CUL4B, XRCC1, LIG3, CHTF18, POLK, XPC, ATM, ATR, CHEK2, CSNK2A1, CSNK2A2, CSNK2B, CSNK2A3, ERCC6, FANCL, FANCM, GADD45B, GADD45G, LIG1, NEDD4, NEDD8, UBE2T

Small molecules and drugs: Alkylating agents*, Interstrand crosslinking agents*, Lipid peroxides*, Modified 24-32 nucleotides fragment, ROS, dNTPs

Outcomes and processes: Mitochondria dysfunction, Phagocytes, Toxic compounds